A KEGG ortholog group

Diseases:
* Microcephaly, Amish type (H00990)

Functional classification:
* KEGG Orthology (KO) > Brite Hierarchies > Protein families: signaling and cellular processes > Transporters
* Transporters > Solute carrier family (SLC) > SLC25: Mitochondrial carrier

Name of this ortholog: solute carrier family 25 (mitochondrial thiamine pyrophosphate transporter), member 19
KEGG ortholog K15108
Symbol: SLC25A19, DNC, TPC1

Genes in model organisms:
* Homo sapiens (human): SLC25A19
* Mus musculus (house mouse): Slc25a19
* Drosophila melanogaster (fruit fly): Tpc2, Tpc1
* Saccharomyces cerevisiae (budding yeast): TPC1
* Arabidopsis thaliana (thale cress): AT3G21390, AT5G48970
* Rattus norvegicus (rat): Slc25a19, Slc25a19l1
* Danio rerio (zebrafish): slc25a19
* Schizosaccharomyces pombe (fission yeast): SPOM_SPBC1604.04
* Oryza sativa japonica (Japanese rice): 4326831

Cross-references:
* GO: 0030233 0015234
* TC: 2.A.29.16 2.A.29.28

References:
* Kang J and Samuels DC. The evidence that the DNC (SLC25A19) is not the mitochondrial deoxyribonucleotide carrier. Mitochondrion 8:103-8 (2008) doi:10.1016/j.mito.2008.01.001
* Dolce V et al. The human mitochondrial deoxynucleotide carrier and its role in the toxicity of nucleoside antivirals. Proc Natl Acad Sci U S A 98:2284-8 (2001) doi:10.1073/pnas.031430998
